3 reactions in ModelSEED biochemistry, ordered through shared intermediates.

1. ATP + Acetate <=> ADP + Acetylphosphate
  ATP:acetate phosphotransferase, rxn00225; EC 2.7.2.1, 2.7.2.15; dG'0 3.2 +/- 0.4 kcal/mol (openTECR)
2. NH3 + Acetylphosphate + Ox-Thioredoxin <=> Phosphate + Glycine + Red-Thioredoxin
  acetyl-phosphate ammonia:thioredoxin disulfide oxidoreductase (glycine-forming), rxn24309; EC 1.21.4.2
3. H2O + NH3 + Acetylphosphate + Ox-Thioredoxin <=> Phosphate + Glycine + H+ + Red-Thioredoxin
  unnamed reaction, rxn47906; EC 1.21.4.2

Name of this MetaCyc pathway: glycine degradation (Stickland reaction)
Classes: Glycine Degradation; Purine Nucleotide Degradation; Nucleoside and Nucleotide Degradation; ; Proteinogenic Amino Acid Degradation; Amino Acid Degradation; Generation of Precursor Metabolite and Energy; Degradation/Utilization/Assimilation
Contained in: purine nucleobases degradation I (anaerobic)